Pathway: L-histidine biosynthesis
Organism: Herminiimonas arsenicoxydans

Class: Amino-acid biosynthesis

Sub-pathway: L-histidine from 5-phospho-alpha-D-ribose 1-diphosphate
Step 1 of 9: ATP phosphoribosyltransferase, gene hisG (HEAR3070), UniProt A4G9J2, EC 2.4.2.17
  1-(5-phospho-beta-D-ribosyl)-ATP + diphosphate = 5-phospho-alpha-D-ribose 1-diphosphate + ATP [RHEA:18473]
  Location: Cytoplasm
  Function: Catalyzes the condensation of ATP and 5-phosphoribose 1-diphosphate to form N'-(5'-phosphoribosyl)-ATP (PR-ATP). Has a crucial role in the pathway because the rate of histidine biosynthesis seems to be controlled primarily by regulation of HisG enzymatic activity.
  Evidence for the pathway: by sequence model
Step 1 of 9: ATP phosphoribosyltransferase regulatory subunit, gene hisZ (HEAR1274), UniProt A4G4L1
  Location: Cytoplasm
  Function: Required for the first step of histidine biosynthesis. May allow the feedback regulation of ATP phosphoribosyltransferase activity by histidine.
  Evidence for the pathway: by sequence model
Step 2 of 9: Phosphoribosyl-ATP pyrophosphatase, gene hisE (HEAR3062), UniProt A4G9I4, EC 3.6.1.31
  1-(5-phospho-beta-D-ribosyl)-ATP + H2O = 1-(5-phospho-beta-D-ribosyl)-5'-AMP + diphosphate + H(+) [RHEA:22828]
  Location: Cytoplasm
  Evidence for the pathway: by sequence model
Step 3 of 9: Phosphoribosyl-AMP cyclohydrolase, gene hisI (HEAR3063), UniProt A4G9I5, EC 3.5.4.19
  1-(5-phospho-beta-D-ribosyl)-5'-AMP + H2O = 1-(5-phospho-beta-D-ribosyl)-5-[(5-phospho-beta-D-ribosylamino)methylideneamino]imidazole-4-carboxamide [RHEA:20049]
  Cofactors: Mg(2+), Zn(2+)
  Location: Cytoplasm
  Function: Catalyzes the hydrolysis of the adenine ring of phosphoribosyl-AMP.
  Evidence for the pathway: by sequence model
Step 4 of 9: 1-(5-phosphoribosyl)-5-[(5-phosphoribosylamino)methylideneamino] imidazole-4-carboxamide isomerase, gene hisA (HEAR3065), UniProt A4G9I7, EC 5.3.1.16
  1-(5-phospho-beta-D-ribosyl)-5-[(5-phospho-beta-D-ribosylamino)methylideneamino]imidazole-4-carboxamide = 5-[(5-phospho-1-deoxy-D-ribulos-1-ylimino)methylamino]-1-(5-phospho-beta-D-ribosyl)imidazole-4-carboxamide [RHEA:15469]
  Location: Cytoplasm
  Evidence for the pathway: by sequence model
Step 5 of 9: Imidazole glycerol phosphate synthase subunit HisF, gene hisF (HEAR3064), UniProt A4G9I6, EC 4.3.2.10
  5-[(5-phospho-1-deoxy-D-ribulos-1-ylimino)methylamino]-1-(5-phospho-beta-D-ribosyl)imidazole-4-carboxamide + L-glutamine = D-erythro-1-(imidazol-4-yl)glycerol 3-phosphate + 5-amino-1-(5-phospho-beta-D-ribosyl)imidazole-4-carboxamide + L-glutamate + H(+) [RHEA:24793]
  Location: Cytoplasm
  Function: IGPS catalyzes the conversion of PRFAR and glutamine to IGP, AICAR and glutamate. The HisF subunit catalyzes the cyclization activity that produces IGP and AICAR from PRFAR using the ammonia provided by the HisH subunit.
  Evidence for the pathway: by sequence model
Step 6 of 9: Imidazoleglycerol-phosphate dehydratase, gene hisB (HEAR3067), UniProt A4G9I9, EC 4.2.1.19
  D-erythro-1-(imidazol-4-yl)glycerol 3-phosphate = 3-(imidazol-4-yl)-2-oxopropyl phosphate + H2O [RHEA:11040]
  Location: Cytoplasm
  Evidence for the pathway: by sequence model
